FAD biosynthesis in Halomicrobium mukohataei (strain ATCC 700874 / DSM 12286 / JCM 9738 / NCIMB 13541) (Haloarcula mukohataei)

Class: Cofactor biosynthesis

Sub-pathway: FAD from FMN
Step 1 of 1: FAD synthase, gene ribL (Hmuk_1909), UniProt C7P4K0, EC 2.7.7.2
  FMN + ATP + H(+) = FAD + diphosphate [RHEA:17237]
  Cofactors: a divalent metal cation
  Evidence for the pathway: by sequence model
